A lipid-related gene of Arabidopsis thaliana (LIPID MAPS Proteome Database).

EC Number: 3.1.1.-
Similarity: Belongs to the 'GDSL' lipolytic enzyme family. {ECO:0000305}.
Subcellular Location: Secreted {ECO:0000305}.
BioCyc pathways: triacylglycerol degradation
GO function: hydrolase activity, acting on ester bonds (IEA)
GO process: lipid catabolic process (IEA)
GO component: extracellular region (IEA); vacuole (IDA)
Domains: Lipase, GDSL

The entry described above is AT3G14220, GDSL esterase/lipase (Arabidopsis thaliana).